Reaction: L-proline (MNXM114) [side 1] + L-methionine (MNXM738804) [side 2] = L-proline (MNXM114) [side 2] + L-methionine (MNXM738804) [side 1]
Mass and charge balanced. Transport between compartments.

The same reaction in each source database:
- BiGG: L-Methionine [cytosol] + L-Proline [extracellular] = L-Proline [cytosol] + L-Methionine [extracellular]
- VMH: L-methionine [extracellular] + L-proline [cytosol] => L-methionine [cytosol] + L-proline [extracellular]

Names: Amino Acid-Polyamine-Organocation (APC)
EC numbers: 2.A.3.8.1
Source identifiers: BiGG r1602, VMH r1602
MetaNetX MNXR105555
